Text mining of the figure suggests these Homo sapiens genes: HK2, PFKFB3, ENO2, ENO1, PGK1, LDHA, PDK1, HSPA5, PGLS, G6PD, GLS, PGD, F2, PFKL, TKT, GAPDH, TALDO1, SLC2A1, GCLM, ANMA, AN

Caption: a (Upper left panel) Venn diagram depicting the overlap genes (Group A; purple) between the NRF2-bound genes (ChIP-Seq analyses) and genes with significantly altered expression in ROSLow cells (blue). Otherwise, the Venn diagram depicts the overlap genes (Group B; orange) between NRF2-bound genes and genes with significantly altered expression in ROSHigh cells. (Right panel) NRF2 mediated metabolic genes, involved in glycolysis and the non-oxidative PPP pathway in ROSLow cells (Group A), or involved in the oxidative PPP and glutamine pathway in ROSHigh cells (Group B). (Lower left panel) Summary of NRF2 regulating distinct metabolic pathways in ROSLow cells (quiescent CICs) and ROSHigh cells (proliferating CICs). b ChIP-Seq tracks of NRF2 in SAS sphere cells, assessing the binding of glycolysis and PPP. Location of ChIP-Seq peaks that were identified by using Strand NGS software. RNA-Seq traces (UCSC genome browser) for each gene in ROSLow cells and ROSHigh cells
Paper: ROS-independent ER stress-mediated NRF2 activation promotes warburg effect to maintain stemness-associated properties of cancer-initiating cells. Ching-Wen Chang, et al. Cell Death Dis. 2018 Feb;9(2):194. PMC5833380, Fig. 3
Pathway figure: ROS-independent ER stress-mediated NRF2 activation promotes warburg effect to maintain stemness-associated properties of cancer-initiating cells.
